Ouabain
Sus scrofa, Comparative Toxicogenomics Database, MeSH D010042

Ouabain results in decreased activity of protein:
- ATP1A1 (PMID 28438630)

Ouabain results in decreased cleavage of protein:
- CASP3 (PMID 28438630)

Effects on cell and tissue processes:
- Ouabain results in decreased induction by virus of host apoptotic process, in Testis, Epithelial Cells, Cell Line (PMID 28438630)
- Ouabain results in decreased modulation by virus of host gene expression, in Testis, Fibroblasts, Cell Line (PMID 30053394)
- [Ouabain results in decreased modulation by virus of host gene expression] which results in decreased expression of IL6 protein, in Testis, Fibroblasts, Cell Line (PMID 30053394)
- Ouabain results in decreased positive regulation of viral life cycle, in Testis, Epithelial Cells, Cell Line (PMID 28438630)
- 2-(4-morpholinyl)-8-phenyl-4H-1-benzopyran-4-one inhibits the reaction [Ouabain results in decreased viral life cycle], in Testis, Fibroblasts, Cell Line (PMID 30053394)
- BX795 inhibits the reaction [Ouabain results in decreased viral life cycle], in Testis, Fibroblasts, Cell Line (PMID 30053394)
- Ouabain results in decreased viral life cycle, in Testis, Fibroblasts, Cell Line (PMID 30053394)
- Ouabain results in decreased viral RNA genome replication, in Testis, Fibroblasts, Cell Line (PMID 30053394)
- 2-(4-morpholinyl)-8-phenyl-4H-1-benzopyran-4-one inhibits the reaction [Ouabain results in decreased viral translation], in Testis, Fibroblasts, Cell Line (PMID 30053394)
- BX795 inhibits the reaction [Ouabain results in decreased viral translation], in Testis, Fibroblasts, Cell Line (PMID 30053394)
- Ouabain results in decreased viral translation, in Testis, Fibroblasts, Cell Line (PMID 30053394)
- PDPK1 protein promotes the reaction [Ouabain results in decreased viral translation], in Testis, Fibroblasts, Cell Line (PMID 30053394)
- PIK3CA protein promotes the reaction [Ouabain results in decreased viral translation], in Testis, Fibroblasts, Cell Line (PMID 30053394)
